Reaction: CO2 (MNXM13) + (3Z,6Z,9Z,12Z,15Z,19Z,22Z,25Z,28Z)hentriaconta-3,6,9,12,15,19,22,25,28-nonaene (MNXM45128) = 3-[(3Z,6Z,9Z,12Z)-pentadeca-3,6,9,12-tetraen-1-yl]-4-[(2Z,5Z,8Z,11Z)-tetradeca-2,5,8,11-tetraen-1-yl]oxetan-2-one (MNXM818407)
Mass and charge balanced.

The same reaction in each source database:
- MetaCyc: 3-[(3Z,6Z,9Z,12Z)-pentadeca-3,6,9,12-tetraen-1-yl]-4-[(2Z,5Z,8Z,11Z)-tetradeca-2,5,8,11-tetraen-1-yl]oxetan-2-one => hentriaconta-3,6,9,12,15,19,22,25,28-nonaene + CO2
- ModelSEED: 3-[(3Z,6Z,9Z,12Z)-pentadeca-3,6,9,12-tetraen-1-yl]-4-[(2Z,5Z,8Z,11Z)-tetradeca-2,5,8,11-tetraen-1-yl]oxetan-2-one = CO2 + 3,6,9,12,15,19,22,25,28-hentriacontanonaene

Names: cis-3-alkyl-4-alkyloxetan-2-one decarboxylase
EC numbers: 4.1.1.114 (cis-3-alkyl-4-alkyloxetan-2-one decarboxylase); 4.1.1.o
Source identifiers: MetaCyc RXN-18563, ModelSEED rxn40618
MetaNetX MNXR183575
